Irak2: innate immunity interactions
Curated in InnateDB. Organism: Mus musculus.

- Irak2 interacts with Ctcf (transcriptional regulation; Irak2 dna). electrophoretic mobility shift assay, PMID 15670593
- Irak2 interacts with Fadd (physical association). coimmunoprecipitation, peritoneal macrophage, peritoneum, PMID 19596990
- Irak2 interacts with Map2k3 (physical association). coimmunoprecipitation, macrophage, bone marrow, PMID 19224918
- Irak2 interacts with Map2k6 (physical association). coimmunoprecipitation, macrophage, bone marrow, PMID 19224918
- Irak2 interacts with Mapkapk2 (physical association). coimmunoprecipitation, macrophage, bone marrow, PMID 19224918
- Irak2 interacts with Mir146 (transcriptional regulation; Mir146 rna). enzymatic study, peritoneal macrophage, peritoneum, PMID 19596990
- Irak2 interacts with Myd88 (physical association). anti tag coimmunoprecipitation, PMID 22011580; anti bait coimmunoprecipitation, bone marrow-derived macrophage, PMID 26732763
- Irak2 interacts with Traf6 (physical association). coimmunoprecipitation, macrophage, bone marrow, PMID 19224918